Reaction catalysed:
- resorcinol + S-adenosyl-L-methionine = 3-methoxyphenol + S-adenosyl-L-homocysteine + H(+)
Rhea reactions: resorcinol + S-adenosyl-L-methionine = 3-methoxyphenol + S-adenosyl-L-homocysteine + H(+) (RHEA:26321)

This is EC 2.1.1.n1, resorcinol O-methyltransferase.
Other names: O-methyltransferase 12
Class: Transferases (EC 2.-.-.-) > Transferring one-carbon groups (EC 2.1.-.-) > Methyltransferases (EC 2.1.1.-)
Comments:
- The enzyme from Dictyostelium discoideum is involed in modifying the resorcinolic back-bone of the differentiation regulating factor 4-methyl-5-pentylbenzene-1,3-diol.
- It also shows activity toward 5-pentylbenzene-1,3-diol.
